A compound

Properties:
- Formula: C12H12N2O4
- Exact mass: 248.0797
- Mol weight: 248.23

Reactions:
- 5-Hydroxyindoleacetate <=> this compound (R04906, EC 6.3.2.-)

Pathways:
- Tryptophan metabolism (map00380)

This compound is 5-Hydroxyindoleacetylglycine.
KEGG compound C05832

Cross-references:
- PubChem: 8126
- ChEBI: 27631
- J-GLOBAL: J2.759.911G
